Hierarchy: Therapeutic Category of Drugs in Japan (part 4 of 5)
KEGG BRITE hierarchy br08301

4 Agents affecting cellular function
      D01747 Idarubicin hydrochloride (JP19/USP)
      D08386 Pirarubicin hydrochloride
      D07100 Amrubicin hydrochloride (JAN/USAN)
    4236 Neocarzinostatins
    4239 Others
      D08933 Inotuzumab ozogamicin (USAN/INN); Inotuzumab ozogamicin (genetical recombination) (JAN)
      D03259 Gemtuzumab ozogamicin (USAN); Gemtuzumab ozogamicin (genetical recombination) (JAN); Gemtuzumab (INN)
  424 Plant extract preparations
    4240 Plant extract preparations
      D01068 Vinblastine sulfate (JP19/USP)
      D02197 Vincristine sulfate (JP19/USP)
      D01769 Vindesine sulfate (JAN/USAN)
      D01935 Vinorelbine tartrate (USP); Vinorelbine ditartrate (JAN)
      D00125 Etoposide (JP19/USP/INN)
      D00491 Paclitaxel (JAN/USP/INN)
      D02165 Docetaxel (USP); Docetaxel hydrate (JP19)
      D07866 Docetaxel (JAN/INN)
      D10452 Cabazitaxel acetonate (JAN)
      D02168 Topotecan hydrochloride (USAN); Nogitecan hydrochloride (JAN)
      D01061 Irinotecan hydrochloride (USP); Irinotecan hydrochloride hydrate (JP19)
  429 Miscellaneous
    4291 Other Antitumors
      D00068 Alcohol (USP); Anhydrous ethanol (JP19)
      D00094 Tretinoin (JAN/USP/INN)
      D00348 Isotretinoin (JAN/USP)
      D09960 Ruxolitinib phosphate (JAN/USAN)
      D01370 Cladribine (JAN/USP/INN)
      D03021 Azacitidine (JAN/USAN/INN)
      D06199 Trabectedin (JAN/USAN/INN)
      D02166 Mitoxantrone hydrochloride (JAN/USP)
      D01441 Imatinib mesylate (USAN); Imatinib mesilate (JAN)
      D03658 Dasatinib (JAN/INN)
      D06414 Dasatinib (USAN); Dasatinib hydrate (JAN)
      D06413 Nilotinib hydrochloride hydrate (JAN)
      D12444 Nilotinib hydrochloride dihydrate (JAN)
      D09728 Bosutinib hydrate (JAN)
      D09951 Ponatinib hydrochloride (JAN/USAN)
      D11404 Asciminib hydrochloride (JAN/USAN)
      D01977 Gefitinib (JP19/USAN/INN)
      D04023 Erlotinib hydrochloride (JAN/USAN)
      D09733 Afatinib dimaleate (USAN); Afatinib maleate (JAN)
      D10766 Osimertinib mesylate (USAN); Osimertinib mesilate (JAN)
      D10514 Dacomitinib (USAN); Dacomitinib hydrate (JAN)
      D12245 Lazertinib mesylate (USAN); Lazertinib mesilate hydrate (JAN)
      D09996 Vemurafenib (JAN/USAN/INN)
      D10104 Dabrafenib mesylate (USAN); Dabrafenib mesilate (JAN)
      D11053 Encorafenib (JAN/USAN/INN)
      D09731 Crizotinib (JAN/USAN/INN)
      D10551 Ceritinib (JAN/USAN/INN)
      D10450 Alectinib hydrochloride (JAN)
      D10866 Brigatinib (JAN/USAN)
      D11012 Lorlatinib (JAN/USAN/INN)
      D10176 Trametinib dimethyl sulfoxide (JAN/USAN)
      D10604 Binimetinib (JAN/USAN/INN)
      D10372 Palbociclib (JAN/USAN)
      D10688 Abemaciclib (JAN/USAN/INN)
      D06068 Temsirolimus (JAN/USAN/INN)
      D02714 Everolimus (JAN/USAN/INN)
      D00753 Sirolimus (JAN/USAN/INN)
      D04024 Lapatinib ditosylate (USAN); Lapatinib tosilate hydrate (JAN)
      D12442 Tucatinib ethanolate (JAN)
      D12879 Zongertinib (JAN/USAN/INN)
      D11296 Fedratinib hydrochloride (USAN); Fedratinib hydrochloride hydrate (JAN)
      D10889 Momelotinib hydrochloride hydrate (JAN)
      D03218 Axitinib (JAN/USAN)
      D11977 Fruquintinib (JAN/USAN)
      D10223 Ibrutinib (JAN/USAN)
      D10893 Acalabrutinib (JAN/USAN/INN)
      D12704 Acalabrutinib maleate hydrate (JAN)
      D11422 Zanubrutinib (JAN/USAN/INN)
      D12050 Pirtobrutinib (JAN/USAN)
      D11070 Tirabrutinib hydrochloride (JAN/USAN)
      D10927 Erdafitinib (JAN/USAN/INN)
      D11417 Pemigatinib (JAN/USAN/INN)
      D11725 Futibatinib (JAN/USAN/INN)
      D10891 Capmatinib hydrochloride (USAN); Capmatinib hydrochloride hydrate (JAN)
      D11073 Tepotinib hydrochloride (USAN); Tepotinib hydrochloride hydrate (JAN)
      D06402 Sunitinib malate (JAN/USAN)
      D06272 Sorafenib tosylate (USAN); Sorafenib tosilate (JAN)
      D05380 Pazopanib hydrochloride (JAN/USAN)
      D06407 Vandetanib (JAN/USAN/INN)
      D10137 Regorafenib hydrate (JAN)
      D10095 Cabozantinib s-malate (USAN); Cabozantinib malate (JAN)
      D09920 Lenvatinib mesylate (USAN); Lenvatinib mesilate (JAN)
      D09956 Quizartinib dihydrochloride (USAN); Quizartinib hydrochloride (JAN)
      D11138 Larotrectinib sulfate (JAN/USAN)
      D10800 Gilteritinib fumarate (JAN/USAN)
      D10926 Entrectinib (JAN/USAN/INN)
      D11713 Selpercatinib (JAN/USAN/INN)
      D11371 Capivasertib (JAN/USAN)
      D11454 Repotrectinib (JAN/USAN)
      D02994 Rituximab (USAN/INN); Rituximab (genetical recombination) (JAN); Rituximab (genetical recombination) [Rituximab biosimilar 1] (JAN); Rituximab (genetical recombination) [Rituximab biosimilar 2] (JAN)
      D09321 Obinutuzumab (USAN/INN); Obinutuzumab (genetical recombination) (JAN)
      D10777 Daratumumab (USAN); Daratumumab (genetical recombination) (JAN)
      D11967 Daratumumab and hyaluronidase
      D11050 Isatuximab (USAN/INN); Isatuximab (genetical recombination) (JAN)
      D03257 Trastuzumab (USAN/INN); Trastuzumab (genetical recombination) (JAN); Trastuzumab (genetical recombination) [Trastuzumab biosimilar 1] (JAN); Trastuzumab (genetical recombination) [Trastuzumab biosimilar 2] (JAN); Trastuzumab (genetical recombination) [Trastuzumab biosimilar 3] (JAN)
      D05446 Pertuzumab (USAN/INN); Pertuzumab (genetical recombination) (JAN)
      D09980 Trastuzumab emtansine (USAN/INN); Trastuzumab emtansine (genetical recombination) (JAN)
      D11529 Trastuzumab deruxtecan (USAN/INN); Trastuzumab deruxtecan (genetical recombination) (JAN)
      D03455 Cetuximab (USAN/INN); Cetuximab (genetical recombination) (JAN)
      D05350 Panitumumab (USAN/INN); Panitumumab (genetical recombination) (JAN)
      D10018 Necitumumab (USAN/INN); Necitumumab (genetical recombination) (JAN)
      D10316 Nivolumab (USAN/INN); Nivolumab (genetical recombination) (JAN)
      D10574 Pembrolizumab (USAN); Pembrolizumab (genetical recombination) (JAN)
      D10808 Durvalumab (USAN/INN); Durvalumab (genetical recombination) (JAN)
      D10817 Avelumab (USAN/INN); Avelumab (genetical recombination) (JAN)
      D10773 Atezolizumab (USAN/INN); Atezolizumab (genetical recombination) (JAN)
      D11108 Cemiplimab (USAN); Cemiplimab (genetical recombination) (JAN)
      D11487 Tislelizumab (USAN/INN); Tislelizumab (genetical recombination) (JAN)
      D11827 Retifanlimab (USAN); Retifanlimab (genetical recombination) (JAN)
      D06409 Bevacizumab (USAN); Bevacizumab (genetical recombination) (JAN); Bevacizumab (genetical recombination) [Bevacizumab biosimilar 1] (JAN); Bevacizumab (genetical recombination) [Bevacizumab biosimilar 2] (JAN); Bevacizumab (genetical recombination) [Bevacizumab biosimilar 3] (JAN); Bevacizumab (genetical recombination) [Bevacizumab biosimilar 4] (JAN)
      D09371 Ramucirumab (USAN); Ramucirumab (genetical recombination) (JAN)
      D04603 Ipilimumab (USAN/INN); Ipilimumab (genetical recombination) (JAN)
      D09587 Brentuximab vedotin (USAN/INN); Brentuximab vedotin (genetical recombination) (JAN)
      D10559 Dinutuximab (USAN/INN); Dinutuximab (genetical recombination) (JAN)
      D09325 Blinatumomab (USAN/INN); Blinatumomab (genetical recombination) (JAN)
      D09337 Elotuzumab (USAN); Elotuzumab (genetical recombination) (JAN)
      D09761 Mogamulizumab (USAN); Mogamulizumab (genetical recombination) (JAN)
      D11601 Tafasitamab (USAN/INN); Tafasitamab (genetical recombination) (JAN)
      D11525 Enfortumab vedotin (USAN); Enfortumab vedotin (genetical recombination) (JAN)
      D10761 Polatuzumab vedotin (USAN); Polatuzumab vedotin (genetical recombination) (JAN)
      D11595 Belantamab mafodotin (USAN); Belantamab mafodotin (genetical recombination) (JAN)
      D10985 Sacituzumab govitecan (USAN/INN); Sacituzumab govitecan (genetical recombination) (JAN)
      D11894 Amivantamab (USAN/INN); Amivantamab (genetical recombination) (JAN)
      D13229 Amivantamab (genetical recombination) and vorhyaluronidase alfa (genetical recombination)
      D06657 Tremelimumab (USAN/INN); Tremelimumab (genetical recombination) (JAN)
      D11814 Tisotumab vedotin (USAN/INN); Tisotumab vedotin (genetical recombination) (JAN)
      D12177 Teclistamab (USAN/INN); Teclistamab (genetical recombination) (JAN)
      D11463 Mosunetuzumab (USAN/INN); Mosunetuzumab (genetical recombination) (JAN)
      D12368 Epcoritamab (USAN/INN); Epcoritamab (genetical recombination) (JAN)
      D12180 Talquetamab (USAN/INN); Talquetamab (genetical recombination) (JAN)
      D11527 Zolbetuximab (USAN/INN); Zolbetuximab (genetical recombination) (JAN)
      D12058 Elranatamab (USAN); Elranatamab (genetical recombination) (JAN)
      D12234 Tarlatamab (USAN); Tarlatamab (genetical recombination) (JAN)
      D12359 Datopotamab deruxtecan (USAN/INN); Datopotamab deruxtecan (genetical recombination) (JAN)
      D11934 Pertuzumab, trastuzumab and hyaluronidase
      D00275 Cisplatin (JP19/USP/INN)
      D01363 Carboplatin (JP19/USP/INN)
      D01790 Oxaliplatin (JP19/USP/INN)
      D00478 Procarbazine hydrochloride (JP19/USP)
      D03106 Bexarotene (JAN/USAN/INN)
      D03150 Bortezomib (JAN/USAN/INN)
      D12311 Bortezomib hydrate (JAN)
      D08880 Carfilzomib (JAN/USAN/INN)
      D10131 Ixazomib citrate (JAN/USAN)
      D06320 Vorinostat (JAN/USAN)
      D06637 Romidepsin (JAN/USAN/INN)
      D10993 Tucidinostat (JAN/USAN/INN)
      D09730 Olaparib (JAN/USAN/INN)
      D11895 Niraparib tosylate (USAN); Niraparib tosilate hydrate (JAN)
      D10733 Talazoparib tosylate (USAN); Talazoparib tosilate (JAN)
      D11090 Ivosidenib (JAN/USAN/INN)
      D11835 Vorasidenib citrate (USAN); Vorasidenib citric acid hydrate (JAN)
      D02997 Asparaginase (USAN); L-Asparaginase (JAN); Asparaginase Erwinia chrysanthemi (USAN)
      D10517 Crisantaspase (JAN/INN)
      D02106 Arsenic trioxide (JP19/USAN)
      D03682 Denileukin diftitox (USAN/INN); Denileukin difitox (genetical recombination) (JAN)
      D08914 Eribulin mesylate (USAN); Eribulin mesilate (JP19)
      D10679 Venetoclax (JAN/USAN/INN)
      D11358 Tagraxofusp (USAN/INN); Tagraxofusp (genetical recombination) (JAN)
      D11485 Tazemetostat hydrobromide (JAN/USAN)
      D12055 Sotorasib (JAN/USAN)
      D11954 Belzutifan (JAN/USAN/INN)
      D08898 Darinaparsin (JAN/USAN)
      D11390 Daunorubicin and cytarabine
      D00966 Tamoxifen citrate (JP19/USP)
      D00967 Toremifene citrate (JAN/USAN)
      D01161 Fulvestrant (JAN/USP/INN)
      D12049 Camizestrant (JAN/USAN)
      D00586 Flutamide (JP19/USP/INN)
      D00961 Bicalutamide (JP19/USP/INN)
      D10218 Enzalutamide (JAN/USAN)
      D11040 Apalutamide (JAN/INN)
      D11045 Darolutamide (JAN/USAN/INN)
      D00960 Anastrozole (JP19/USP/INN)
      D00964 Letrozole (JAN/USP/INN)
      D00963 Exemestane (JAN/USP/INN)
      D09701 Abiraterone acetate (JAN/USP)
      D11027 Ropeginterferon alfa-2b (INN); Ropeginterferon alfa-2b (genetical recombination) (JAN)
      D02802 Alemtuzumab (USAN/INN); Alemtuzumab (genetical recombination) (JAN)
      D00754 Thalidomide (JAN/USP/INN)
      D04687 Lenalidomide (JAN/USAN/INN)
      D09813 Lenalidomide hydrate (JAN)
      D08976 Pomalidomide (JAN/USAN/INN)
      D03308 Iobenguane I 131 (USP); 3-Iodobenzylguanidine (131I) (JAN)
      D10398 Radium Ra 223 dichloride (USAN)
      D11033 Lutetium (177Lu) oxodotreotide (INN)
      D12335 Lutetium Lu 177 vipivotide tetraxetan (USAN)
      D01404 Sobuzoxane (JAN)
      D01416 Nedaplatin (JAN/INN)
      D01418 Tamibarotene (JAN/USAN/INN)
      D04245 Forodesine hydrochloride (JAN/USAN)
      D06294 Miriplatin hydrate (JAN)
      D10819 Aflibercept beta (genetical recombination) (JAN)
      D11272 Borofalan (10B) (JAN)
      D11662 Valemetostat tosilate (JAN)
      D11920 Pimitespib (JAN)
      D12217 Imlunestrant tosylate (USAN); Imlunestrant tosilate (JAN)
      D12364 Taletrectinib adipate (JAN/USAN)
      D12405 Tasurgratinib succinate (JAN)
      D12705 Gumarontinib hydrate (JAN)
      D12837 Risovalisib mesilate hydrate (JAN)
    4299 Others
      D10526 Trifluridine and tipiracil hydrochloride
      D10024 Selumetinib sulfate (JAN/USAN)
      D05387 Pegaspargase (JAN/USAN/INN)
      D10255 Anagrelide hydrochloride hydrate (JAN)
      D00087 Ubenimex (JP19/INN)
      D01084 Talc (JP19/USP)
      D01985 Talaporfin sodium (JAN/USAN)
      D08756 Picibanil
      D11805 Cetuximab sarotalocan sodium (genetical recombination) (JAN)
43 Radioactive drugs
  430 Radioactive drugs
    4300 Radioactive drugs
      D02284 Technetium Tc 99m exametazime (USP)
      D01570 Iofetamine hydrochloride I 123 (USAN); N-Isopropyl-p-iodoamphetamine (123I) hydrochloride (JAN)
      D10014 Ioflupane I 123 (USAN)
      D04527 Indium In 111 pentetate (USP); Indium (111In) diethylenetriamine pentaacetate injection (JAN)
      D10231 Flutemetamol F 18 (USAN)
      D09617 Florbetapir F-18 (USAN)
      D11210 Flortaucipir F 18 (USAN); Flortaucipir (18F) (INN)
      D02029 Technetium Tc 99m medronate (USP)
      D08765 Sodium pyrophosphate and technetium (99mTc) pyrophosphate
      D02025 Technetium Tc 99m succimer (USP)
      D08766 Phytate sodium hydrate and technetium (99mTc) phytic acid
      D04656 Krypton Kr 81m (USP)
      D05189 Sodium pertechnetate Tc 99m (USP); Sodium pertechnetate (99mTc) (JP19)
      D05328 Sodium iodide I 123 (USP); Sodium iodide (123I) (JP19)
      D02259 Sodium iodide I 131 (JP19/USP)
      D06050 Technetium Tc 99m tetrofosmin (USP)
      D06042 Technetium Tc 99m pentetate (USP)
      D08759 Galactosyl human serum albumin diethylenetriamine pentaacetic acid technetium (99mTc)
      D08762 Technetium (99mTc) labelled macroaggregated human serum albumin
      D08761 Sodium pertechnetate (99mTc) and stannous chloride, anhydrous
      D02402 Thallous chloride Tl 201 (USP); Thallium (201Tl) chloride injection (JP19)
      D01936 Gallium citrate Ga 67 (USP); Gallium (67Ga) citrate (INN); Gallium (67Ga) citrate injection (JP19)
      D02108 Indium In 111 pentetreotide (USP)
      D01729 3-Iodobenzylguanidine (123I) (JAN)
      D01843 Fludeoxyglucose F 18 (USP); Fludeoxyglucose (18F) (JAN/INN)
      D10860 Fluciclovine F-18 (USAN); Fluciclovine (18F) (INN)
      D02043 Norcholestenol iodomethyl (131I) (JAN)
      D02107 Indium In 111 chloride (USP); Indium (111In) chloride injection (JP19)
      D02283 Iomazenil (123I) (JAN/INN)
      D06608 Iodofiltic acid I 123 (USAN/INN); 15-(4-Iodophenyl)-3(R,S)-methylpentadecanoic acid (123I); 15-(p-Iodophenyl)-3-methylpentadecanoic acid (123I)
      D08757 [N,N'-ethylenedi-L-cysteinate (3-)] oxotechnetium (99mTc) diethylester
      D08758 Technetium (99mTc) N-pyridoxyl-5-methyltryptophan
      D08760 Diethylenetriamine pentaacetic acid and diethylenetriamine pentaacetic acid technetium (99mTc)
      D08763 99mTc-MIBI and tetrakis (2-methosyisobutykisonitrile) copper (I) tetrafluoroboric acid
      D08764 Technetium (99mTc) hydroxymethylene diphosphonate
      D08767 Benzoylmercaptoacetylglycylglycylglycine and mercaptoacetylglycylglycylglycine technetium (99mTc)
44 Allergic agents
  441 Antihistamines
    4411 Diphenhydramines
      D00669 Diphenhydramine hydrochloride (JP19/USP)
    4412 Tripelennamines
    4413 Phenothiazines
      D00480 Promethazine hydrochloride (JP19/USP)
      D03290 Promethazine methylenedisalicylate (JAN)
      D08768 Promethazine hibenzate
      D02245 Trimeprazine tartrate (USP); Alimemazine tartrate (JP19)
      D01324 Mequitazine (JP19/INN)
    4414 Thonzylamines
    4415 Diphenylpyralines
    4419 Others
      D00666 Clemastine fumarate (JP19/USP)
      D00668 Dexchlorpheniramine maleate (USP); d-Chlorpheniramine maleate (JP19)
      D00665 Chlorpheniramine maleate (JP19/USP)
      D02234 Cyproheptadine hydrochloride (JP19/USP)
      D08769 Diphenhydramine hydrochloride and calcium bromide
  442 Stimulation therapy agents
    4420 Stimulation therapy agents
      D00992 Gold sodium thiomalate (USP); Sodium aurothiomalate (JP19)
      D01809 Bucillamine (JP19/INN)
      D07630 Neurotropin (JAN)
  443 Nonspecific immunogen preparations
    4430 Nonspecific immunogen preparations
      D00496 Penicillamine (JAN/USP/INN)
  449 Miscellaneous
    4490 Miscellaneous
      D00526 Cromolyn sodium (USP); Sodium cromoglicate (JP19)
      D01136 Tranexamic acid (JP19/USP/INN)
      D04492 Icatibant acetate (JAN/USAN)
      D11094 Lanadelumab (USAN); Lanadelumab (genetical recombination) (JAN)
      D11674 Berotralstat hydrochloride (JAN/USAN)
      D12613 Garadacimab (INN); Garadacimab (genetical recombination) (JAN)
      D12396 Sebetralstat (JAN/USAN/INN)
      D10354 Dupilumab (USAN/INN); Dupilumab (genetical recombination) (JAN)
      D09979 Tralokinumab (USAN/INN); Tralokinumab (genetical recombination) (JAN)
      D11400 Abrocitinib (JAN/USAN)
      D09633 Lebrikizumab (USAN/INN); Lebrikizumab (genetical recombination) (JAN)
      D11080 Nemolizumab (USAN/INN); Nemolizumab (genetical recombination) (JAN)
      D12285 Remibrutinib (JAN/USAN/INN)
      D00659 Azelastine hydrochloride (JP19/USP)
      D01192 Olopatadine hydrochloride (JP19/USP)
      D10252 Fexofenadine hydrochloride and pseudoephedrine hydrochloride
      D02732 Pranlukast hydrate (JP19)
      D00529 Montelukast sodium (JP19/USP)
      D01385 Ibudilast (JP19/INN)
      D05251 Omalizumab (USAN/INN); Omalizumab (genetical recombination) (JAN); Omalizumab (genetical recombination) [Omalizumab biosimilar 1] (JAN)
      D01773 Oxatomide (JAN/USAN/INN)
      D00664 Cetirizine hydrochloride (JP19/USP)
      D08118 Levocetirizine dihydrochloride (USP); Levocetirizine hydrochloride (JAN)
      D00364 Loratadine (JAN/USP/INN)
      D01332 Ketotifen fumarate (JP19/USAN)
      D01478 Ebastine (JP19/USAN/INN)
      D01713 Epinastine hydrochloride (JAN)
      D00671 Fexofenadine hydrochloride (JP19/USP)
      D03693 Desloratadine (JAN/USP/INN)
      D08497 Rupatadine fumarate (JAN/USAN)
      D09570 Bilastine (JAN/INN)
      D02249 Emedastine difumarate (JP19/USP)
      D10603 Mite allergen extract
      D10536 Japanese cedar pollen extract
      D08770 Allergen extract (therapeutic)
      D01088 Pemirolast potassium (JP19/USAN)
      D01128 Ramatroban (JAN/INN)
      D01423 Suplatast tosilate (JAN/INN)
      D01654 Bepotastine besylate (USAN); Bepotastine besilate (JP19)
      D01683 Ozagrel hydrochloride hydrate (JAN)
      D02027 Tranilast (JP19/USAN/INN)
      D04990 Monoammonium glycyrrhizinate, glycine and L-cysteine hydrochloride
      D04993 Monoammonium glycyrrhizinate, glycine and DL-methionine
49 Other agents affecting cellular function
  490 Other agents affecting cellular function
    4900 Other agents affecting cellular function
      D11559 Onasemnogene abeparvovec (USAN/INN)
      D12587 Human (allogeneic) bone marrow-derived mesenchymal stem cell
      D12588 Human (autologous) bone marrow-derived mesenchymal stem cell

5 Crude drugs and Chinese medicine formulations
51 Crude drugs
  510 Crude drugs
    5100 Crude drugs
      D05525 Plantago seed (JP19/USP)
      D06745 Cimicifuga rhizome (JP19)
      D06699 Japanese valerian (JP19); Powdered japanese valerian (JP19)
      D06771 Picrasma wood (JP19); Powdered picrasma wood (JP19)
      D03868 Ipecac (JP19/USP); Powdered lpecac (JP19)
      D06747 Senega (JP19); Powdered senega (JP19)
      D00092 Coptis rhizome (JP19); Powdered coptis rhizome (JP19)
      D00173 Evodia fruit (JP19)
      D01030 Saffron (JP19)
      D01032 Agar (JP19/NF); Powdered agar (JP19)
      D01728 Gypsum (JP19)
      D03374 Capsicum (JP19/USP); Powdered capsicum (JP19)
      D03404 Cardamon (JP19); Cardamom seed (NF)
      D03570 Clove (JP19); Powdered clove (JP19)
      D04360 Geranium herb (JP19); Powdered geranium herb (JP19)
      D04365 Glycyrrhiza (JP19); Powdered glycyrrhiza (JP19); Prepared glycyrrhiza (JP19); Licorice (NF)
      D04385 Swertia herb (JP19); Powdered swertia herb (JP19)
      D04388 Bitter orange peel (JP19)
      D04674 Forsythia fruit (JP19)
      D04705 Lithospermum root (JP19)
      D05431 Mentha herb (JP19); Peppermint (NF)
      D06679 Gambir (JP19); Powdered gambir (JP19)
      D06680 Sweet hydrangea leaf (JP19); Powdered sweet hydrangea leaf (JP19)
      D06681 Aloe (JP19/USP); Powdered aloe (JP19)
      D06682 Artemisia capillaris flower (JP19)
      D06683 Fennel (JP19); Powdered fennel (JP19)
      D06684 Bearberry leaf (JP19)
      D06685 Rose fruit (JP19); Powdered rose fruit (JP19)
      D06686 Corydalis tuber (JP19); Powdered corydalis tuber (JP19)
      D06687 Astragalus root (JP19)
      D06688 Scutellaria root (JP19); Powdered scutellaria root (JP19)
      D06689 Phellodendron bark (JP19); Powdered phellodendron bark (JP19)
      D06690 Polygala root (JP19); Powdered polygala root (JP19)
      D06691 Prunella spike (JP19)
      D06692 Zedoary (JP19)
      D06693 Pueraria root (JP19)
      D06694 Clematis root (JP19)
      D06695 Termeric (JP19); Powdered termeric (JP19)
      D06696 Lindera root (JP19)
      D06697 Polygonum root (JP19)
      D06701 Trichosanthes root (JP19)
      D06702 Processed ginger (JP19)
      D06703 Platycodon root (JP19); Powdered platycodon root (JP19)
      D06704 Chrysanthemum flower (JP19)
      D06705 Catalpa fruit (JP19)
      D06706 Immature orange (JP19)
      D06707 Notopterygium rhizome (JP19)
      D06708 Apricot kernel (JP19)
      D06709 Lycium fruit (JP19)
      D06710 Sophora root (JP19); Powdered sophora root (JP19)
      D06711 Schizonepeta spike (JP19)
      D06712 Cinnamon bark (JP19); Powdered cinnamon bark (JP19)
      D06714 Cassia seed (JP19)
      D06715 Pharbitis seed (JP19)
      D06716 Gentian (JP19); Powdered gentian (JP19)
      D06717 Safflower (JP19)
      D06718 Red ginseng (JP19)
      D06719 Cyperus rhizome (JP19); Powdered cyperus rhizome (JP19)
      D06720 Magnolia bark (JP19); Powdered magnolia bark (JP19)
      D06721 Oriental bezoar (JP19)
      D06722 Achyranthes root (JP19)
      D06723 Burdock fruit (JP19)
      D06724 Schisandra fruit (JP19)
      D06725 Calumba (JP19); Powdered calumba (JP19)
      D06726 Condurango (JP19)
      D06727 Bupleurum root (JP19)
      D06728 Asiasarum root (JP19)
      D06730 Smilax rhizome (JP19); Powdered smilax rhizome (JP19)
      D06731 Gardenia fruit (JP19); Powdered gardenia fruit (JP19)
      D06732 Cornus fruit (JP19)
      D06733 Zanthoxylum fruit (JP19); Powdered zanthoxylum fruit (JP19)
      D06734 Jujube seed (JP19)
      D06735 Dioscorea rhizome (JP19); Powdered dioscorea rhizome (JP19)
      D06736 Rehmannia root (JP19)
      D06737 Lycium bark (JP19)
      D06738 Tribulus fruit (JP19)
      D06739 Peony root (JP19); Powdered peony root (JP19)
      D06740 Cnidium monnieri fruit (JP19)
      D06741 Plantago herb (JP19)
      D06742 Houttuynia herb (JP19)
      D06743 Amomum seed (JP19); Powdered amomum seed (JP19)
      D06744 Ginger (JP19); Powdered ginger (JP19)
      D06746 Magnolia flower (JP19)
      D06748 Cnidium rhizome (JP19); Powdered cnidium rhizome (JP19)
      D06749 Nuphar rhizome (JP19)
      D06751 Senna leaf (JP19); Powdered senna leaf (JP19)
      D06752 Atractylodes lancea rhizome (JP19); Powdered atractylodes lancea rhizome (JP19)
      D06753 Mulberry bark (JP19)
      D06754 Sappan wood (JP19)
      D06755 Perilla herb (JP19)
      D06756 Rhubarb (JP19); Powdered rhubarb (JP19)
      D06758 Jujube (JP19)
      D06759 Alisma rhizome (JP19); Powdered alisma rhizome (JP19)
      D06760 Panax rhizome (JP19); Powdered panax rhizome (JP19)
      D06761 Anemarrhena rhizome (JP19)
      D06762 Uncaria hook (JP19)
      D06763 Polyporus sclerotium (JP19); Powdered polyporus sclerotium (JP19)
      D06764 Citrus unshiu peel (JP19)
      D06765 Gastrodia tuber (JP19)
      D06766 Asparagus tuber (JP19)
      D06767 Benincasa seed (JP19)
      D06768 Japanese angelica root (JP19); Powdered japanese angelica root (JP19)
      D06769 Peach kernel (JP19); Powdered peach kernel (JP19)
      D06770 Eucommia bark (JP19)
      D06772 Ginseng (JP19); Powdered ginseng (JP19)
      D06773 Lonicera leaf and stem (JP19)
      D06774 Fritillaria bulb (JP19)
      D06775 Ophiopogon tuber (JP19)
      D06777 Glehnia root (JP19)
      D06778 Pinellia tuber (JP19)
      D06779 Angelica dahurica root (JP19)
      D06780 Atractylodes rhizome (JP19); Powdered atractylodes rhizome (JP19)
      D06781 Loquat leaf (JP19)
      D06782 Areca (JP19)
      D06783 Poria sclerotium (JP19); Powdered poria sclerotium (JP19)
      D06784 Processed aconite root (JP19); Powdered processed aconite root (JP19)
      D06785 Sinomenium stem (JP19)
      D06786 Imperata rhizome (JP19)
      D06787 Saposhnikovia root (JP19)
      D06788 Moutan bark (JP19); Powdered moutan bark (JP19)
      D06790 Oyster shell (JP19); Powdered oyster shell (JP19)
      D06791 Ephedra herb (JP19)
      D06793 Hemp fruit (JP19)
      D06794 Akebia stem (JP19)
      D06795 Saussurea root (JP19)
      D06796 Bitter cardamon (JP19)
      D06798 Coix seed (JP19); Powdered coix seed (JP19)
      D06799 Longgu (JP19); Powdered longgu (JP19)
      D06800 Japanese gentian (JP19); Powdered japanese gentian (JP19)
      D06801 Alpinia offcinarum rhizome (JP19)
      D06803 Nelumbo seed (JP19)
      D06805 Scopolia rhizome (JP19)
      D06892 Donkey glue (Non-JPS)
      D06893 Cherry bark (JP19)
      D06894 Artemisia leaf (JP19)
      D06895 Aluminum silicate hydrate with silicon dioxide (JP19)
      D06896 Trichosanthes seed (Non-JPS)
      D06897 Citrus peel (Non-JPS)
      D06899 Koi (JP19)
      D06900 Brown rice (JP19)
      D06901 Sesame (JP19)
      D06902 Wheat (Non-JPS)
      D06903 Green tea leaf (Non-JPS)
      D06904 Crataegus fruit (JP19)
      D06905 Peucedanum root (JP19)
      D06906 Cicada slough (Non-JPS)
      D06907 Bamboo culm (Non-JPS)
      D06908 Arisaema tuber (Non-JPS)
      D06909 Aralia rhizome (JP19)
      D06910 Malt (JP19)
      D06911 Lilium bulb (JP19)
      D06912 Quercus bark (JP19)
      D06913 Leonurus herb (JP19)
      D06914 Longan aril (JP19)
      D07152 Processed aconite root
      D07154 Persimmon calyx (Non-JPS)
      D09125 Pogostemon herb (JP19)
      D09127 Scrophularia root (Non-JPS)
      D09138 Aster root (Non-JPS)
      D09139 Myrobalan fruit (Non-JPS)
      D09140 Lonicera flower (Non-JPS)
      D09144 Adenophora root (Non-JPS)
      D09146 Medicated leaven
      D09158 Salvia miltiorrhiza root (JP19)
      D09166 Codonopsis root (JP19)
      D09184 Areca pericarp (Non-JPS)
      D09191 Shrub chaste tree fruit (Non-JPS)
      D09192 Chaenomeles fruit (Non-JPS)
      D09220 Isodon herb (Non-JPS)
      D09228 Nandina fruit (Non-JPS)
      D09233 Processed mume (Non-JPS)
      D09244 Nutmeg (JP19)
      D09246 Water chestnut (Non-JPS)
      D09255 Sophora japoinca flower (Non-JPS)
      D09296 Sophora subprostrata root (Non-JPS)
      D09297 Ligusticum sinese rhizome (Non-JPS)
      D09447 Perilla fruit (Non-JPS)
      D09520 Soft shell turtle carapace (Non-JPS)
      D09550 Angelica pubescens root (Non-JPS)
      D10232 Cinnamon twig (Non-JPS)
      D10240 Aralia root (Non-JPS)
      D10782 Hedysarum root (JP19)
52 Traditional Chinese medicines
  520 Traditional Chinese medicines
    5200 Traditional Chinese medicines
      D06698 Kakkonto extract (JP19)
      D06700 Kamishoyosan extract (JP19)
      D06729 Saireito extract (JP19)
      D06757 Daiokanzoto extract (JP19)
      D06789 Hochuekkito extract (JP19)
      D06802 Ryokeijutsukanto extract (JP19)
      D06915 Anchusan
      D06916 Ireito
      D06917 Inchinkoto
      D06918 Inchingoreisan
      D06919 Unkeito
      D06920 Unseiin extract (JP19)
      D06921 Eppikajutsuto
      D06922 Ogikenchuto
      D06923 Ogonto
      D06924 Orengedokuto extract (JP19)
      D06925 Orento
      D06926 Otsujito extract (JP19)
      D06927 Kakkontokajutsubuto
      D06928 Kakkontokasenkyushin'i extract (JP19)
      D06929 Kamikihito extract (JP19)
      D06930 Kanzoto
      D06931 Kambakutaisoto
      D06932 Kikyousekko
      D06933 Kikyoto
      D06934 Kihito
      D06935 Kyukikyogaito
      D06936 Kyukichoketsuin
      D06937 Kumibinroto
      D06938 Keigairengyoto
      D06939 Keishikaogito
      D06940 Keishikakakkonto
      D06941 Keishikakobokukyoninto
      D06942 Keishikashakuyakudaioto
      D06943 Keishikashakuyakuto
      D06944 Keishikajutsubuto
      D06945 Keishikaryukotsuboreito
      D06946 Keishikaryojutsubuto
      D06947 Keishito
      D06948 Keishininjinto
      D06949 Keishibukuryogan extract (JP19)
      D06950 Keishibukuryogankayokuinin
      D06951 Keishakuchimoto
      D06952 Keihito
      D06953 Keimakakuhanto
      D06954 Kososan
      D06955 Gokoto
      D06956 Goshakusan
      D06957 Goshajinkigan extract (JP19)
      D06958 Goshuyuto extract (JP19)
      D06959 Gorinsan
      D06960 Goreisan extract (JP19)
      D06961 Saikanto
      D06962 Saikokaryukotsuboreito
      D06963 Saikokeishikankyoto extract (JP19)
      D06964 Saikokeishito extract (JP19)
      D06965 Saikoseikanto
      D06966 Saibokuto extract (JP19)
      D06967 San'oshashinto
      D06968 Sansoninto
      D06969 Sammotsuogonto
      D06970 Jiinkokato
      D06971 Jiinshihoto
      D06972 Shiunkou
      D06973 Shigyakusan
      D06974 Shikunshito
      D06975 Shishihakuhito
      D06976 Shichimotsukokato
      D06977 Shimotsuto
      D06978 Shakanzoto
      D06979 Shakuyakukanzoto extract (JP19)
      D06980 Shakuyakukanzobushito
      D06981 Juzentaihoto extract (JP19)
      D06982 Jumihaidokuto
      D06983 Junchoto
      D06984 Shokenchuto
      D06985 Shosaikoto extract (JP19)
      D06986 Shosaikotokakikyosekko
      D06987 Shoseiryuto extract (JP19)
      D06988 Shohangekabukuryoto
      D06989 Shofusan
      D06990 Shomakakkonto
      D06991 Shireito
      D06992 Shin'iseihaito extract (JP19)
      D06993 Jinsoin
      D06994 Shimpito
      D06995 Shimbuto extract (JP19)
      D06996 Seijobofuto
      D06997 Seishoekkito
      D06998 Seishinrenshiin
      D06999 Seihaito
      D07000 Senkyuchachosan
      D07001 Sokeikakketsuto
      D07002 Daiobotampito
      D07003 Daikenchuto
      D07004 Daisaikoto extract (JP19)
      D07005 Daisaikotokyodaio
      D07006 Daijokito
      D07007 Daibofuto
      D07008 Chikujountanto
      D07009 Jidabokuippo
      D07010 Jizusoippo
      D07011 Choijokito
      D07012 Chotosan extract (JP19)
      D07013 Choyoto
      D07014 Choreito
      D07015 Choreitogoshimotsuto
      D07016 Tsudosan
      D07017 Tokakujokito extract (JP19)
      D07018 Tokiinshi
      D07019 Tokikenchuto
      D07020 Tokishigyakukagoshuyushokyoto
      D07021 Tokishakuyakusan extract (JP19)
      D07022 Tokishakuyakusankabushi
      D07023 Tokito
      D07024 Nijutsuto
      D07025 Nichinto
      D07026 Nyoshinsan
      D07027 Ninjinto
      D07028 Ninjinyoeito
      D07029 Hainosankyuto
      D07030 Bakumondoto extract (JP19)
      D07031 Hachimijiogan extract (JP19)
      D07032 Hangekobokuto extract (JP19)
      D07033 Hangeshashinto extract (JP19)
      D07034 Hangebyakujutsutemmato
      D07035 Byakkokaninjinto extract (JP19)
      D07036 Bukuryoin
      D07037 Bukuryoingohangekobokuto
      D07038 Bushirichuto
      D07039 Heiisan
      D07040 Boiogito extract (JP19)
      D07041 Bofutsushosan extract (JP19)
      D07042 Maoto extract (JP19)
      D07043 Maobushisaishinto
      D07044 Makyokansekito
      D07045 Makyoyokukanto
      D07046 Mashiningan extract (JP19)
      D07047 Mokuboito
      D07048 Yokuininto
      D07049 Yokukansan extract (JP19)
      D07050 Yokukansankachimpihange extract (JP19)
      D07051 Rikkunshito extract (JP19)
      D07052 Rikkosan
      D07053 Ryutanshakanto
      D07054 Ryokankyomishingeninto
      D07055 Ryokyojutsukanto
      D07056 Rokumigan
59 Other crude drugs and Chinese medicine formulations
  590 Other crude drugs and Chinese medicine formulations
    5900 Other crude drugs and Chinese medicine formulations
      D06784 Processed aconite root (JP19); Powdered processed aconite root (JP19)
      D06798 Coix seed (JP19); Powdered coix seed (JP19)

6 Agents against pathologic organisms and parasites
61 Antibiotics
  611 Acting mainly on gram-positive bacteria
    6111 Penicillins
      D02157 Penicillin G benzathine (USP); Benzylpenicillin benzathine hydrate (JP19)
      D01053 Penicillin G potassium (USP); Benzylpenicillin potassium (JP19)
    6112 Lincomycins
      D01073 Clindamycin phosphate (JP19/USP)
      D02132 Clindamycin hydrochloride (JP19/USP)
      D02346 Lincomycin hydrochloride hydrate (JP19/USP)
    6113 Vancomycins
      D00926 Vancomycin hydrochloride (JP19/USP)
    6119 Others
      D09394 Fidaxomicin (JAN/USAN)
      D02195 Mupirocin calcium (USP); Mupirocin calcium hydrate (JP19)
      D01523 Arbekacin sulfate (JP19)
      D02142 Teicoplanin (JP19/USAN/INN)
      D01080 Daptomycin (JAN/USAN/INN)
  612 Acting mainly on gram-negative bacteria
    6121 Penicillins
    6122 Monobactams
      D00240 Aztreonam (JP19/USP/INN)
    6123 Amino sugars
      D00866 Kanamycin sulfate (USP); Kanamycin monosulfate (JP19)
      D00865 Amikacin sulfate (JP19/USP)
      D00063 Tobramycin (JP19/USP)
      D01826 Isepamicin sulfate (JP19)
    6124 Spectinomycins
    6125 Colistins
      D02049 Colistimethate sodium (USP); Colistin sodium methanesulfonate (JP19)
    6126 Polymyxin B
      D01066 Polymyxin B sulfate (USP/INN); Polymixin B sulfate (JP19)
    6129 Others
      D01079 Tigecycline (JAN/USP)
      D11621 Imipenem, cilastatin and relebactam
      D11013 Cefiderocol sulfate tosylate (USAN); Cefiderocol tosilate sulfate hydrate (JAN)
      D00869 Spectinomycin hydrochloride (USP); Spectinomycin hydrochloride hydrate (JP19)
  613 Acting mainly on gram-positive and gram-negative bacteria
    6131 Penicillins
      D01251 Ampicillin hydrate (JP19)
      D02119 Ampicillin sodium (JP19/USP)
      D00229 Amoxicillin (USP); Amoxicillin hydrate (JP19); Amoxicilline (INN)
      D00927 Bacampicillin hydrochloride (JP19/USAN)
      D00466 Piperacillin sodium (JP19/USP)
      D01668 Sultamicillin tosilate hydrate (JP19)
    6132 Cephem antibioitics
      D00263 Cefalexin (JP19)
      D00907 Cephalothin sodium (USP); Cefalotin sodium (JP19)
      D00905 Cefazolin sodium (JP19/USP)
      D02226 Cefazolin sodium hydrate (JP19)
      D05026 Cefroxadine hydrate (JP19)
      D00914 Cefuroxime axetil (JP19/USP/INN)
      D00256 Cefaclor (JP19)
      D01819 Cefotiam hydrochloride (JP19/USP)
      D00911 Cefmetazole sodium (JP19/USP)
      D01909 Cefminox sodium hydrate (JP19)
      D00919 Cefotaxime sodium (JP19/USP)
      D00921 Ceftazidime (USP); Ceftazidime hydrate (JP19)
      D00924 Ceftriaxone sodium (USP); Ceftriaxone sodium hydrate (JP19)
      D07640 Cefixime (USP); Cefixime hydrate (JP19)
      D00920 Cefpodoxime proxetil (JP19/USP)
      D00917 Cefdinir (JP19/USP/INN)
      D01628 Cefditoren pivoxil (JP19/USAN)
      D01680 Cefcapene pivoxil hydrochloride hydrate (JP19)
      D01686 Cefteram pivoxil (JP19)
      D01157 Cefepime hydrochloride (USP); Cefepime dihydrochloride hydrate (JP19)
      D02233 Cefozopran hydrochloride (JP19)
    6133 Oxacephem antibioitics
      D01473 Flomoxef sodium (JP19)
      D02198 Moxalactam disodium (USAN); Latamoxef sodium (JP19)
    6134 Amino sugars
      D01063 Gentamicin sulfate (JP19/USP)
      D01753 Dibekacin sulfate (JP19)
    6135 Fosfomycins
      D02187 Fosfomycin calcium hydrate (JP19)
      D02188 Fosfomycin sodium (JP19)
    6139 Others
      D02065 Ampicillin sodium and sulbactam sodium (JP19)
      D06485 Amoxicillin hydrate and potassium clavulanate
